Kinetic measurements of one enzymatic reaction
Homo sapiens: glucuronosyltransferase (EC 2.4.1.17), UGT1A1 (P22309). Source: Differential and special properties of the major human UGT1-encoded gastrointestinal UDP-glucuronosyltransferases enhance potential to control chemical uptake (PMID 14557274).
  - forward direction; tissue intestinal mucosa; rate law Michaelis-Menten; recombinant; pH 6.4, 37 °C; Km(Chrysin) 5e-06 M, Vmax 2.306e-09 mol s^-1 g^-1, concentration(UDPglucuronate) 0.00141 M, concentration(Chrysin) 0 to 0.0002 M
  - forward direction; tissue intestinal mucosa; rate law Michaelis-Menten; recombinant; pH 7.6, 37 °C; concentration(UDPglucuronate) 0.00141 M, Km(Chrysin) 4e-06 M, concentration(Chrysin) 0 to 0.0002 M, Vmax 1.528e-09 mol s^-1 g^-1

Reaction: UDPglucuronate + Chrysin <-> UDP + Chrysin beta-D-glucuronide (SABIO-RK)